MNXR180053: rxn921_c

Reaction: 2-cis,4-trans-xanthoxin + H2O = Xanthoxic acid
Not balanced or not checked.

The same reaction in each source database:
- ModelSEED rxn31775 (rxn921_c): H2O + Xanthoxin = 3 H+ + Xanthoxic acid
